(9Z,11E,14Z)-(13S)-hydroperoxyoctadeca-(9,11,14)-trienoate (cpd24599) in ModelSEED biochemistry

formula C18H29O4, charge -1, mass 310.0; SMILES CCC/C=C\[C@@H](/C=C/C=C\CCCCCCCC(=O)[O-])OO; InChIKey UKAYSZOBJMGOTG-NVZNDERGSA-M

Synonyms: 13(S)-HPOT; 13(S)-HpOTrE

MetaCyc CPD-59

Formed in:
- 13(S)-EOD => (9Z,11E,14Z)-(13S)-hydroperoxyoctadeca-(9,11,14)-trienoate (rxn30700)
Consumed in:
- 2 H+ + (9Z,11E,14Z)-(13S)-hydroperoxyoctadeca-(9,11,14)-trienoate <=> H2O + 13(S)-EOD (rxn19913, EC 4.2.1.92)